MNXR164809: plant 3beta-hydroxysteroid-4alpha-carboxylate 3-dehydrogenase (decarboxylating)

Reaction: NADH + CO2 + 31-norcycloartanone = (3beta,9beta)-4alpha-demethyl-4alpha-carboxy-9,19-cyclolanost-3-ol + NAD(+)
Mass and charge balanced.
EC numbers: 1.1.1.418 (plant 3beta-hydroxysteroid-4alpha-carboxylate 3-dehydrogenase (decarboxylating))

The same reaction in each source database:
- MetaCyc RXN-20434: (3beta,9beta)-4alpha-demethyl-4alpha-carboxy-9,19-cyclolanost-3-ol + NAD+ => 31-norcycloartanone + NADH + CO2
